Organism: Schizosaccharomyces pombe
Source: Gene Ontology annotations (PomBase)

Repressed targets (1):
- ppe1 (SPCC1739.12), serine/threonine protein phosphatase PP6 catalytic subunit Ppe1: target of protein serine/threonine phosphatase inhibitor activity, direct assay, PMID 19371376

Protein: sds23
Regulator gene: SPBC646.13, protein sds23
